MNXR167147: reaction in the MetaNetX namespace

Reaction: 1-O-(1Z-alkenyl)-2-acyl-sn-glycero-3-phosphate + CoA = a 1-O-(1Z-alkenyl)-sn-glycero-3-phosphate + an acyl-CoA
Not balanced or not checked.
Compounds:
- 1-O-(1Z-alkenyl)-2-acyl-sn-glycero-3-phosphate (MNXM1107264; chebi:77284), C6H7O7P*2, charge -2, SMILES [*]/C=C\OC[C@H](COP(=O)([O-])[O-])OC([*])=O
- CoA (MNXM727276; chebi:57287), C21H32N7O16P3S, charge -4, SMILES CC(C)(COP(=O)([O-])OP(=O)([O-])OC[C@H]1O[C@@H](N2C=NC3=C2N=CN=C3N)[C@H](O)[C@@H]1OP(=O)([O-])[O-])[C@@H](O)C(=O)NCCC(=O)NCCS
- a 1-O-(1Z-alkenyl)-sn-glycero-3-phosphate (MNXM1107813; chebi:77283), C5H8O6P*, charge -2, SMILES [*]/C=C\OC[C@@H](O)COP(=O)([O-])[O-]
- an acyl-CoA (MNXM729257; chebi:58342), C22H31N7O17P3S*, charge -4, SMILES [*]C(=O)SCCNC(=O)CCNC(=O)[C@H](O)C(C)(C)COP(=O)([O-])OP(=O)([O-])OC[C@H]1O[C@@H](N2C=NC3=C2N=CN=C3N)[C@H](O)[C@@H]1OP(=O)([O-])[O-]

The same reaction in each source database:
- Rhea 36207: a 1-O-(1Z-alkenyl)-sn-glycero-3-phosphate + an acyl-CoA = 1-O-(1Z-alkenyl)-2-acyl-sn-glycero-3-phosphate + CoA
